Relations of Homo sapiens TGM7 in Comparative Toxicogenomics Database, through Pathway Commons

TGM7 is affected by aflatoxin B1 [PMID 27153756]; benzo[a]pyrene [PMID 27901495]; bisphenol A [PMID 31601247]; fulvestrant [PMID 31601247]; paracetamol [PMID 26690555].